folate transformations II

Organism: Arabidopsis thaliana
Source: AraCyc 15.0

Identifier: PWY-3841
Pathway class: Folate Transformations
Linked pathways: 5,10-methylenetetrahydropteroyl mono-L-glutamate -> folate polyglutamylation; tetrahydropteroyl mono-L-glutamate -> tetrahydrofolate biosynthesis II
Evidence: experimental
References: PMID 9190084, 10785666, 11960743, 12644692, 11337394, 14745019, 15500462, 1916088, 11752472, 8480361, 15888445, 12207015, 8912628

Summary:
General information: Tetrahydrofolate (vitamin B9) and its derivatives, commonly termed folates, are vital cofactors for enzymes mediating one-carbon-transfer reactions [PMID 9190084] [PMID 10785666]. Folates are involved in a wide range of key metabolic functions including the biosynthesis of methionine, purines, thymidylate and panthotenate. In plants folates are also involved in photorespiration, amino acid metabolism and chloroplastic protein biosynthesis [PMID 11960743] [PMID 12644692]. The fluxes through C1 pathways mediated by folates are especially high for methylated compounds such as the secondary metabolites lignin, alkaloids and betaines and for primary metabolites such as choline, pectine and chlorophyll [PMID 11337394].

Although the biosynthetic steps in microbial folate biosynthesis essentially mirror the plant variant several differences are noteworthy. In contrast to the bacteria pathway (superpathway of tetrahydrofolate biosynthesis and salvage) which predominantly takes place in the cytosol, the plant variant of tetrahydrofolate and formyl-tetrahydrofolate biosynthesis is split between three subcellular compartments [PMID 11960743]. Several plant enzymes involved in the tetrahydrofolate biosynthesis differ from their microbial counterparts with regard to functionality, regulation and composition [PMID 9190084] [PMID 14745019] [PMID 15500462]. Plants prefer the polyglutamylated forms of folates (compare folate polyglutamylation, folate polyglutamylation II) since the turnover rate of those compounds is markedly increased [PMID 9190084] and meets the high demands for folates as observed in plants [PMID 11960743]. In addition the conjugated forms of folate facilitate the retention of the vitamin within the cell and its subcellular compartments [PMID 1916088].

Special information: Folates are tripartite molecules and are made up of pterin, p-aminobenzoate (pPABA) and glutamate moieties. In plants the pterin moiety is formed from GTP in the cytosol, which couples to pPABA (synthesized in plastids) in mitochondria followed by subsequent glutamylation and reduction steps which may take place in cytosol, mitochondria and plastids [PMID 11960743] [PMID 11752472]. The one-carbon units are either attached to the N-5 of the pterin moietie, to the N-10 of the pPAPA moiety or are brigded in between those two (e.g. 5,10-methenyl or methylene-THF). The different forms of folates are jointly connected and easily convertible into each other through a tight network of reactions (folate transformations I).

Among the many folates 5-formyl-tetrahydrofolate (5-CHO-THF) is the most enigmatic compound involved in the folate biosynthesis. 5-CHO-THF is the only folate derivative that does not serve as a cofactor in the C1-metabolism, but it is the most frequent and stable form of folates found in plants [PMID 8480361]. Moreover, 5-CHO-THF is known to inhibit most of the folate dependent enzymes at physiological concentrations. The biological role of this compound is still poorly understood but it has been discussed as factor involved in the regulation of essential biosynthetic steps such as the formation of serine during photorespiration [PMID 15888445] [PMID 12207015]. 

The complete set of folate enzymes is only present in mitochondria. However, the recent discovery that folylpolyglutamate synthases are present in cytosol, mitochondria and plastids with each of them encoded by a different gene in Arabidopsis thaliana [PMID 11752472] points to the fact that at least parts of the pathway can be carried out independently in those compartments. Interestingly, the enzyme hydrolyzing the polyglutamylated folates (gamma-glutamyl hydrolase) has been found to be an extracellular enzyme in plants [PMID 8912628]. Consequently, the transport and exact conversion of folates and their derivatives within the different cell compartments and their regulation pattern remains to be clarified before successfully attempting the endeavor to genetically engineer this pathway.

Reactions in order:
1. a 5,10-methylenetetrahydrofolate + H+ + NADH => a 5-methyltetrahydrofolate + NAD+ (EC 1.5.1.20; 1.5.1.20-RXN)
   enzyme: 5,10-methylenetetrahydrofolate reductase, encoded by AT3G59970.3, AT2G44160.1; evidence: experimental, PMID 10593891. Note: Methylenetetrahydrofolate reductase (MTHFR) from Arabidopsis thaliana was isolated using eukaryotic MTHFR's. Two cDNA's have been isolated (AtMTHFR-1 and AtMTHFR-2), shown to encode proteins catalyzing the reductive conversion of 5,10-methylenetetrahydrofolate (CH2-THF) to 5-methyltetrahydrofolate (CH3-THF). 5-methyltetrahydrofolate in turn is needed as the methyl donor for methionine biosynthesis from homomethionine. In contrast to mammalian ethylenetetrahydrofolate reductase, plant MTHFR's strongly prefer NADH over NADPH (98% loss of activity). AdoMet, inhibitory to the human MTHFR, does not effect or even increases plant MTHFR activity. The dimeric enzyme was found to be cytosolic catalyzing a reversible reaction, which has been discussed as reason for the absence of the allosteric inhibition by AdoMet. Maintaining an pool of 5,10-methylenetetrahydrofolate en route from 5-methyltetrahydrofolate ensures thymidylate and purine biosynthesis without the need of a regulatory mechanism [PMID 10593891].
   follows step 3, 6
2. L-homocysteine + a 5-methyltetrahydrofolate => L-methionine + a tetrahydrofolate (EC 2.1.1.13; HOMOCYSMETB12-RXN)
   enzyme: methionine synthase, encoded by AT5G20980.1; evidence: experimental, PMID 15024005
3. glycine + a tetrahydrofolate + NAD+ => a 5,10-methylenetetrahydrofolate + ammonium + CO2 + NADH (EC 1.4.1.27; GCVMULTI-RXN)
   enzyme: glycine decarboxylase, encoded by AT2G35370.1, AT2G35120.1; located in mitochondrion; evidence: author statement, PMID 3080433
   follows step 5
4. a 5,10-methylenetetrahydrofolate + dUMP => dTMP + a 7,8-dihydrofolate (EC 2.1.1.45; THYMIDYLATESYN-RXN)
   enzyme: dihydrofolate reductase/thymidylate synthase, encoded by AT4G34570.1, AT2G16370.1; evidence: computational
   enzyme: thymidylate synthase, encoded by AT2G21550.1; evidence: computational
   enzyme: thymidylate synthase, encoded by AT4G34570.1; evidence: computational, PMID 8374616
   follows step 6
5. a 7,8-dihydrofolate + NADPH + H+ => a tetrahydrofolate + NADP+ (EC 1.5.1.3; DIHYDROFOLATEREDUCT-RXN)
   enzyme: dihydrofolate reductase, encoded by AT2G16370.1, AT2G21550.1, AT4G34570.1; evidence: computational
6. L-serine + a tetrahydrofolate <=> glycine + a 5,10-methylenetetrahydrofolate + H2O (EC 2.1.2.1; GLYOHMETRANS-RXN)
   enzyme: glycine hydroxymethyltransferase, encoded by AT4G32520.1, AT4G13930.1, AT5G26780.2, AT4G13890.1, AT1G22020.1, AT1G36370.1; evidence: computational
   enzyme: serine hydroxymethyltransferase, encoded by AT4G37930.1; evidence: author statement, computational, experimental, PMID 9232907, 16661733
   enzyme: serine hydroxymethyltransferase, gene not recorded; located in mitochondrion; evidence: experimental, PMID 15888445, 8480361, 11087421, 2201683, 1536856. Note: Serine hydroxymethyltransferase (SHMT) catalyzes the reversible conversion of 5,10-methylene-tetrahydrofolate and glycine to form serine and tetrahydrofolate. It was demonstrated that this enzyme possesses a second catalytic activity converting 5,10-methenyl-tetrahydrofolate to 5-formyl-tetrahydrofolate in the presence of glycine as shown for isolated SHMT from rabbit liver and E. coli [PMID 2201683] [PMID 1536856]. The SHMT prefers polyglutamylated substrates (Km = 40 uM) to monoglutamylated substrates (140 uM). This enzyme is thought to be the main catalyst for 5-formyl-tetrahydrofolate (5-CHO-THF) formation in plants. The role of 5-CHO-THF in the C1-metabolism still remains to be solved. 5-CHO-THF is the most stable natural folate and the only one that does not serve as a cofactor in one-carbon metabolism. Instead, 5-CHO-THF is a potent inhibitor of SHMT and most other folatedependent enzymes in vitro and thought to be regulated by 5-formyltetrahydrofolate cycloligase during photorespiration [PMID 8480361] [PMID 15888445].
   follows step 2
7. a 5,10-methylenetetrahydrofolate + NADP+ <=> a 5,10-methenyltetrahydrofolate + NADPH (EC 1.5.1.5; METHYLENETHFDEHYDROG-NADP-RXN)
   enzyme: methylenetetrahydrofolate dehydrogenase (NADP+), encoded by AT4G00600.1, AT2G38660.1, AT4G00620.1, AT3G12290.1; evidence: computational
   follows step 3
8. a 5,10-methenyltetrahydrofolate + H2O => a (6S)-5-formyltetrahydrofolate + H+ (RXN-6321)
   enzyme: serine hydroxymethyltransferase, gene not recorded; located in mitochondrion; evidence: author statement, experimental, PMID 15888445, 1536856, 2201683, 11087421, 8480361. Note: This activity of the enzyme has been demonstrated in Arabidopsis thaliana by the elimination of the backward reaction, catalyzed by 5-formyltetrahydrofolate cycloligase (5-CL) resulting in the accumulation of 5-CHO-THF [PMID 15888445]. However, spontaneous hydrolysis of 5,10-methenyl-tetrahydrofolate to 5-CHO-THF may also occur [PMID 11087421].
   follows step 9
9. a (6S)-5-formyltetrahydrofolate + ATP => a 5,10-methenyltetrahydrofolate + ADP + phosphate (EC 6.3.3.2; 5-FORMYL-THF-CYCLO-LIGASE-RXN)
   enzyme: 5-formyltetrahydrofolate cycloligase, encoded by AT5G13050.1; Km ATP 35.2 µM, (6S)-5-formyl-tetrahydrofolate mono-L-glutamate 41.3 µM; evidence: experimental, PMID 12207015, 15888445. Note: The 5-formyltetrahydrofolate cycloligase (5-FCL) in Arabidopsis was identified using the sequence of the human 5-FCL for screening the Arabidopsis database. The monomeric Arabidopsis 5-FCL functionally complemented a triple mutant of yeast lacking FCL activity and being disrupted in purine synthesis. The enzyme was recombinant expressed in E. coli exhibiting a high activity of the Arabidopsis 5-FCL. The Arabidopsis FCL preferred the pentaglutamyl form of 5-formyl-tetrahydrofolate (Km 5.8 uM) and was specific for the 6S isomer. Cell fractionation in conjunction with immunoblotting revealed that the subcellular location of the 5-FCL is targeted to mitochondria [PMID 12207015]. The 5-formyltetrahydrofolate cycloligase is the only enzyme known to metabolize 5-formyltetrahydrofolate (5-CHO-THF). It also strongly inhibits the serine hydroxymethyltransferase (SHMT) catalyzing the formation of serine from glycin. It was proposed that the 5-FCL may participate in the control of mitochondrial 5-CHO-THF during photorespiration [PMID 15888445].
   enzyme: 5-formyltetrahydrofolate cyclo-ligase, encoded by AT2G20830.2; evidence: computational
   enzyme: 5-formyltetrahydrofolate cyclo-ligase, encoded by AT5G13050.1; evidence: experimental, PMID 12207015
10. a 5,10-methenyltetrahydrofolate + H2O <=> a 10-formyltetrahydrofolate + H+ (EC 3.5.4.9; METHENYLTHFCYCLOHYDRO-RXN)
   enzyme: methenyltetrahydrofolate cyclohydrolase, encoded by AT3G12290.1, AT4G00620.1, AT4G00600.1, AT2G38660.1; evidence: computational
   follows step 7
11. a tetrahydrofolate + ATP + formate => a 10-formyltetrahydrofolate + ADP + phosphate (EC 6.3.4.3; FORMATETHFLIG-RXN)
   enzyme: formate-tetrahydrofolate ligase, encoded by AT2G12280.1, AT2G12200.1; evidence: computational
   enzyme: formate-tetrahydrofolate ligase, encoded by AT1G50480.1; evidence: computational, experimental, PMID 12668769, 1644815
   enzyme: AT1G50480.1, encoded by AT1G50480.1; evidence: computational
   enzyme: 10-formyltetrahydrofolate synthetase, encoded by AT1G50480.1; evidence: computational, experimental, PMID 1644815, 12668769. Note: The spinach 10-formyl-THF synthetase sequence [PMID 1644815] was used to screen the Arabidopsis dbEST to select an N-terminal sequence homolog to the spinach sequence. Finally a cDNA was isolated containing an amino acid sequence conserved in other 10-formyl-THF synthetases. Unlike in other eukaryotes, where a trifunctional enzyme (C1-THF-synthase) converts 10-formyl-THF to 5,10-methylene-THF, plants have been shown to possess a monofunctional 10-formyl-THF synthetase. Furthermore, it has been demonstrated that the C1-THF synthase/SHMT pathway (which includes the 10-formyl-THF synthetase) in Arabidopsis can compensate for deficiency of serine when the primary glycine decarboxylase complex/serine hydroxymethyltransferase (GDC/SHMT) pathway is disturbed [PMID 12668769].   The 10-formyl-THF synthetase isolated from pea exhibited a strong preference for polyglutamylated substrates. The affinity increased significantly from mono (Km = 40 uM) to pentaglutamylated THF (Km = 3 uM).
   enzyme: AT2G12200.1, encoded by AT2G12200.1; evidence: computational
   enzyme: AT2G12280.1, encoded by AT2G12280.1; evidence: computational
   follows step 2

Genes (24): MTHFR1, MTHFR2, MS3, GDCH, AT2G35120, THY-2, AT2G21550, THY-1, SHM3, SHM1, SHM4, SHM2, EDA36, SHM6, SHM7, AT4G00600, AT2G38660, EMB3127, AT3G12290, 5-FCL, AT2G20830, AT2G12280, AT2G12200, THFS
